Organism: Ruminiclostridium cellulolyticum (strain ATCC 35319 / DSM 5812 / JCM 6584 / H10) (Clostridium cellulolyticum)

Sub-pathway: L-leucine from 3-methyl-2-oxobutanoate
Step 1 of 4: 2-isopropylmalate synthase, gene leuA (Ccel_3434), UniProt B8I1T7, EC 2.3.3.13
  3-methyl-2-oxobutanoate + acetyl-CoA + H2O = (2S)-2-isopropylmalate + CoA + H(+) [RHEA:21524]
  Cofactors: Mn(2+)
  Location: Cytoplasm
  Evidence for the pathway: by sequence model
Step 2 of 4: 3-isopropylmalate dehydratase small subunit, gene leuD (Ccel_0127), UniProt B8I4G1, EC 4.2.1.33
  (2R,3S)-3-isopropylmalate = (2S)-2-isopropylmalate [RHEA:32287]
  Function: Catalyzes the isomerization between 2-isopropylmalate and 3-isopropylmalate, via the formation of 2-isopropylmaleate.
  Evidence for the pathway: by sequence model

Pathway: L-leucine biosynthesis (amino-acid biosynthesis) in Ruminiclostridium cellulolyticum (strain ATCC 35319 / DSM 5812 / JCM 6584 / H10) (Clostridium cellulolyticum).
